mitogen-activated protein kinase kinase 2
Class: enzyme
Family: STE7 family
Genes: human MAP2K2; mouse Map2k2; rat Map2k2

Ligands:
1. Approved drug: binimetinib (allosteric modulator, negative; pIC50 7.9; human)
2. Approved drug: cobimetinib (allosteric modulator, negative, selective; pIC50 6.7; human; PMID 24900486)
3. Approved drug: trametinib (inhibitor, inhibition; pIC50 8.7; human; PMID 21523318)
4. refametinib (allosteric modulator, negative; pIC50 7.3; human; PMID 19706763)
5. BI-847325 (inhibitor, inhibition; pIC50 8.4; human; PMID 27496137)
6. MEK1/2 inhibitor (inhibitor, inhibition; pIC50 6.7; human; PMID 18077363)
7. MS432 (inhibitor, inhibition; pIC50 6.2; human; PMID 31730343)
8. voruciclib (inhibitor, inhibition, non-selective; pIC50 7.1; human; PMID 26606677)